fructose-1,6-bisphosphatase (cytosolic) (CYFBP, UniProt Q9MA79)

Organism: Arabidopsis thaliana
Cofactors: Magnesium
EC: 3.1.3.11

Reactions catalysed:
Fructose 1,6-bisphosphate + Water => β-D-Fructose 6-phosphate + Phosphate
Fructose 1,6-bisphosphate + Water => Fructose 6-phosphate + Phosphate

Function:
Fructose-1,6-bisphosphatase catalyzes the conversion of fructose-1,6-bisphosphate to fructose-6-phosphate. It requires magnesium ion as a cofactor. In Arabidopsis thaliana, this enzyme exists as two isozymes: one in the cytosol (CYFBP) and one in the chloroplast (CFBP1)